1-[2-[bis[4-(trifluoromethyl)phenyl]methoxy]ethyl]-3,6-dihydro-2H-pyridine-5-carboxylic acid
Type: chemical
Organism: Homo sapiens
Identifier: CHEBI:93185

Targets:
1. 1-[2-[bis[4-(trifluoromethyl)phenyl]methoxy]ethyl]-3,6-dihydro-2H-pyridine-5-carboxylic acid (chemical) down-regulates the activity of SLC6A1 by chemical inhibition. PMID 7851497